Pathway: glycerophospholipid metabolism
Organism: Nitrosospira multiformis (strain ATCC 25196 / NCIMB 11849 / C 71)

Class: Membrane lipid metabolism

Member: Glycerol-3-phosphate dehydrogenase [NAD(P)+], gene gpsA (Nmul_A1126), UniProt Q2Y9Z2, EC 1.1.1.94
  dihydroxyacetone phosphate + NADH + H(+) => sn-glycerol 3-phosphate + NAD(+) [RHEA:11092]
  dihydroxyacetone phosphate + NADPH + H(+) => sn-glycerol 3-phosphate + NADP(+) [RHEA:11096]
  Location: Cytoplasm
  Function: Catalyzes the reduction of the glycolytic intermediate dihydroxyacetone phosphate (DHAP) to sn-glycerol 3-phosphate (G3P), the key precursor for phospholipid synthesis.
  Evidence for the pathway: by sequence model
